raocyclamide A (cpd22665) in ModelSEED biochemistry

formula C27H30N6O5S, charge 0, mass 550.0; SMILES CC[C@H](C)[C@@H]1NC(=O)c2coc(n2)[C@H](C)NC(=O)[C@H]2COC(=N2)[C@@H](Cc2ccccc2)NC(=O)c2csc1n2; InChIKey PNCLWRPJCHTJRB-XJSPYZKOSA-N

MetaCyc CPD-10398

Formed in:
- H2O [inside] + ATP [inside] + raocyclamide A [outside] => ADP [inside] + Phosphate [inside] + H+ [inside] + raocyclamide A [inside] (rxn18619, EC 3.6.3.23)